L-alanine-D-glutamate-meso-2,6-diaminoheptanedioate-D-alanine (cpd15387) in ModelSEED biochemistry

formula C18H30N5O9, charge -1, mass 460.0; SMILES CC([NH3+])C(=O)NC(CCCC(NC(=O)CCC(NC(=O)C(C)[NH3+])C(=O)[O-])C(=O)[O-])C(=O)[O-]; InChIKey BAPAFFOXTCMVCC-UHFFFAOYSA-M

MetaCyc CPD0-2256; BiGG LalaDgluMdapDala

Formed in:
- H2O [inside] + ATP [inside] + L-alanine-D-glutamate-meso-2,6-diaminoheptanedioate-D-alanine [outside] => ADP [inside] + Phosphate [inside] + H+ [inside] + L-alanine-D-glutamate-meso-2,6-diaminoheptanedioate-D-alanine [inside] (rxn08008)
- L-alanine-D-glutamate-meso-2,6-diaminoheptanedioate-D-alanine [inside] <=> L-alanine-D-glutamate-meso-2,6-diaminoheptanedioate-D-alanine [outside] (rxn08009)
- H2O + N-Acetyl-D-glucosamine(anhydrous)N-Acetylmuramyl-tetrapeptide <=> L-alanine-D-glutamate-meso-2,6-diaminoheptanedioate-D-alanine + N-Acetyl-D-glucosamine(anhydrous)N-Acetylmuramic acid (rxn08076)
- H2O + 1,6-anhydrous-N-Acetylmuramyl-tetrapeptide <=> 2 H+ + L-alanine-D-glutamate-meso-2,6-diaminoheptanedioate-D-alanine + 1,6-anhydrous-N-Acetylmuramate (rxn08124)
Consumed in:
- H2O + L-alanine-D-glutamate-meso-2,6-diaminoheptanedioate-D-alanine <=> D-Alanine + L-alanine-D-glutamate-meso-2,6-diaminoheptanedioate (rxn08007)
- ATP + UDP-MurNAc + L-alanine-D-glutamate-meso-2,6-diaminoheptanedioate-D-alanine <=> ADP + Phosphate + H+ + UDP-N-acetylmuramoyl-L-alanyl-D-gamma-glutamyl-meso-2,6-diaminopimelate-D-alanine (rxn09360)